Organism: Tolumonas auensis (strain DSM 9187 / NBRC 110442 / TA 4)

Sub-pathway: oxaloacetate from (S)-malate (quinone route)
Step 1 of 1: Probable malate:quinone oxidoreductase, gene mqo (Tola_1513), UniProt C4LEV7, EC 1.1.5.4
  (S)-malate + a quinone = a quinol + oxaloacetate [RHEA:46012]
  Cofactors: FAD
  Evidence for the pathway: by sequence model

Sub-pathway: succinate from succinyl-CoA (ligase route)
Step 1 of 1: Succinate--CoA ligase [ADP-forming] subunit beta, gene sucC (Tola_2227), UniProt C4L8V5, EC 6.2.1.5
  succinyl-CoA + ADP + phosphate => succinate + ATP + CoA [RHEA:17661]
  succinyl-CoA + GDP + phosphate => GTP + succinate + CoA [RHEA:22120]
  Cofactors: Mg(2+)
  Function: Succinyl-CoA synthetase functions in the citric acid cycle (TCA), coupling the hydrolysis of succinyl-CoA to the synthesis of either ATP or GTP and thus represents the only step of substrate-level phosphorylation in the TCA. The beta subunit provides nucleotide specificity of the enzyme and binds the substrate succinate, while the binding sites for coenzyme A and phosphate are found in the alpha subunit.
  Evidence for the pathway: by sequence model

Pathway: tricarboxylic acid cycle (carbohydrate metabolism) in Tolumonas auensis (strain DSM 9187 / NBRC 110442 / TA 4).
